Pathway figure: Cell surface- and Rho GTPase-based auxin signaling controls cellular interdigitation in Arabidopsis
Paper: Cell surface- and Rho GTPase-based auxin signaling controls cellular interdigitation in Arabidopsis. Tongda Xu, et al. Cell. ;143(1):99-110. PMC2950838, F7
Candidate Homo sapiens genes, from OCR of the figure and alias matching: RIC1, PIN1, AKT1S1, DBNL, SNAP25

Caption: (A): A model for coordination of two ROP signaling pathways by localized extracellular auxin, which results from a PIN1-mediated positive feedback loop.(B): A model for auxin control of interdigitated growth through inter- and intra-cellular coordination of the ROP2 and ROP6 pathways. We surmise that the PC intergditated growth is controlled by an auxin-dependent self-organizing mechanism. In this mechanism, localized extracellular auxin, which is generated by self-activation via the auxin→ROP2→PIN1→auxin feedback loop and self-maintenance via the antagonizing ROP6 pathway, controls cell-cell coordination of lobing and indentating by activating the complementary ROP2 and ROP6 pathways in two adjacent cells, which are mutually exclusive within each cell to allow for the formation of alternating lobes and indentations (; ).
